Biosynthesis of (-)-Mellein in Parastagonospora nodorum

Organism: Parastagonospora nodorum (NCBI taxon 13684)
Biosynthetic class: PKS
Locus: KM365454.1
Annotation: completeness unknown, quality questionable.

Compounds
(-)-Mellein: C10H10O3, 178.0630 Da; SMILES C[C@@H]1CC2=C(C(=CC=C2)O)C(=O)O1; database ids pubchem:114679

Genes, in cluster order
mlnS (SNOG_00477, AIW00670.1; 1785 aa, + strand): mellein synthase. predicted role: biosynthetic; domain order PKS_KS(Iterative-KS) - PKS_AT - PKS_DH - PKS_KR - PKS_PP; EC 2.3.1.-

References: PMID 25326302